A KEGG ortholog group

[Reactions catalysed]
* Kanosamine 6-phosphate + H2O <=> Kanosamine + Orthophosphate (R10547)

[Pathways]
* Biosynthesis of various antibiotics (map00998)
* Metabolic pathways (map01100)
* Biosynthesis of secondary metabolites (map01110)

[Modules]
* Kanosamine biosynthesis, glucose-6P => kanosamine (M00877)

[Functional classification]
* Enzymes > 3. Hydrolases > 3.1  Acting on ester bonds > 3.1.3  Phosphoric-monoester hydrolases > 3.1.3.92  this ortholog

Name of this ortholog: kanosamine-6-phosphate phosphatase
KEGG ortholog K18654
Symbol: ntdB
EC: 3.1.3.92

[Genes in model organisms]
* Bacillus subtilis subsp. subtilis 168: ntdB

[Cross-references]
* COG: COG0561

[References]
* Vetter ND et al. A previously unrecognized kanosamine biosynthesis pathway in Bacillus subtilis. J Am Chem Soc 135:5970-3 (2013) doi:10.1021/ja4010255
